Participants:
- (9Z)-octadecenoate [oleate]: CHEBI:30823; formula C18H33O2, charge -1; SMILES CCCCCCCC/C=C\CCCCCCCC(=O)[O-]
- AH2 [hydrogen donor]: CHEBI:17499; formula H2R, charge 0; SMILES [H]*[H]
- O2 [dioxygen]: CHEBI:15379; formula O2, charge 0; SMILES O=O
- (12R)-hydroxy-(9Z)-octadecenoate [ricinoleate]: CHEBI:91295; formula C18H33O3, charge -1; SMILES CCCCCC[C@@H](O)C/C=C\CCCCCCCC(=O)[O-]
- A [hydrogen acceptor]: CHEBI:13193; formula R, charge 0; SMILES *
- H2O [water]: CHEBI:15377; formula H2O, charge 0; SMILES O
Reaction SMILES (left to right): CCCCCCCC/C=C\CCCCCCCC(=O)[O-].[H]*[H].O=O>>CCCCCC[C@@H](O)C/C=C\CCCCCCCC(=O)[O-].*.[H]O[H]
Status: approved, chemically balanced.

Enzymes curated in Swiss-Prot (1 proteins, 1 organisms):
- Claviceps purpurea (Ergot fungus) (Sphacelia segetum): FAH12, Oleate hydroxylase FAH12 (B4YQU1; experimental; PMID:18467452, PMID:22370951, PMID:27830762)

Literature: PMID:18467452, PMID:22370951

These participants make up RHEA:55956: (9Z)-octadecenoate + AH2 + O2 = (12R)-hydroxy-(9Z)-octadecenoate + A + H2O
Gene Ontology function: GO:0102517 oleate 12-hydroxylase activity
